One subsystem of OptFlux repository model iAbaylyiV4, a genome-scale metabolic model of Acinetobacter baylyi ADP1: 1 reaction and 1 gene.
The model file names no subsystems; reactions are grouped by the subsystem or pathway that their identifiers have in BiGG, VMH, KEGG or MetaCyc, so a group may be only a fragment of its pathway.

1. l-arogenate aminotransferase
   l-glutamate + prephenate <-> 2-oxoglutarate + l-arogenate  (cytosol)
   Genes: ACIAD_RS00525 [ACIAD0112]

Subsystem: L-tyrosine biosynthesis II